WDR47
Organism: Homo sapiens
Identifier: O94967
Protein name: WD repeat-containing protein 47

Regulation collected from pathway and interaction resources:
Binding partners, no direction known: CHFR [HPRD, SPIKE; PMID 16169070]; FAM107A [HPRD, SPIKE; PMID 16169070, 17145710]; TCEA2 [HPRD, SPIKE; PMID 16169070]

Intercellular roles and location: intracellular